Canonical and non-canonical NFKB signaling pathways by andrographolide
Targeting signaling pathways with andrographolide in cancer therapy (Review). Nur Shahirah Shaharudin, et al. Mol Clin Oncol. 2024 Nov;21(5). PMC11411607, F3

Regulation of canonical and non-canonical NF-κB signaling pathways by andrographolide. Two different pathways, namely the canonical and non-canonical pathways, form the NF-κB signaling pathway. The canonical pathway begins at the cell membrane, where different stimuli bind to their corresponding receptors. This causes the activation of the IKK complex by Tak1. Subsequently, IκBα is phosphorylated in an IKK-mediated manner, and the phosphorylated IκBα is degraded by the proteasome. The degraded and phosphorylated IκBα then forms a heterodimer, RelA/p50, which leads to the nuclear translocation of this heterodimer and results in gene transcription. The non-canonical pathway begins with stimuli binding to a restricted set of cell surface receptors, namely TNF and B cell activating factor receptors, leading to the activation of IKKα by NIK. Subsequently, IKKα is phosphorylated and the RelB/p100 complex undergoes a partial proteolysis by the proteasome, which activates p52. RelB dimerizes with p52 and forms a heterodimer, which then translocates to the nucleus and causes gene transcription. Tak1, TGF-β activated kinase-1; IKK, IκB kinase; NF-κB, nuclear factor-κB; NIK, NF-κB inducing kinase; RelA, REL-associated protein; RelB, RELB-associated protein; p65, REL-associated protein; TNF, tumor necrosis factor; TLRs, toll-like receptors; TCR, T-cell receptor; BCR, B-cell receptor; IκBα, inhibitory κ B α; P, phosphorylation

Possible Homo sapiens genes, matched automatically to the figure's text: TNF, BCR, RELA, RELB
